A mathematical model (cellular organisms)


Species
- R1: initial 0.01; CHEBI:33699; KEGG C00046
- P1: initial 0.1; CHEBI:36080; KEGG C00017
- P1_prime: initial 0.1; CHEBI:36080; KEGG C00017
- R2: initial 0.1; CHEBI:33699; KEGG C00046
- P2: initial 1; CHEBI:36080; KEGG C00017
- P2_prime: initial 1; CHEBI:36080; KEGG C00017
- P3_prime: initial 0.1; CHEBI:36080; KEGG C00017
- P4_prime: initial 0.1; CHEBI:36080; KEGG C00017

Reactions
1. React1: (nothing) => R1
   rate = i1
   GO:0009299
2. React2: R1 => (nothing)
   rate = d_R1 * R1
   GO:0006402
3. React3: (nothing) => P1
   modifier: R1 (raises the rate)
   rate = sP1R1 * R1
   GO:0006412
4. React4: P1 => (nothing)
   rate = d_P1 * P1
   GO:0030163
5. React5: (nothing) => P1_prime
   modifier: P1 (raises the rate)
   rate = sP1_prime_P1 * P1
   GO:0006464
6. React6: (nothing) => P1_prime
   modifier: P2_prime (lowers the rate)
   rate = s1 / (1 + P2_prime^n)
7. React7: (nothing) => P1_prime
   modifier: P3_prime (lowers the rate)
   rate = s3 / (1 + P3_prime^n)
8. React8: P1_prime => (nothing)
   rate = d_P1_prime * P1_prime
   GO:0030163
9. React9: (nothing) => R2
   rate = i2
   GO:0009299
10. React10: R2 => (nothing)
   rate = d_R2 * R2
   GO:0006402
11. React11: (nothing) => P2
   modifier: R2 (raises the rate)
   rate = sP2R2 * R2
   GO:0006412
12. React12: P2 => (nothing)
   rate = d_P2 * P2
   GO:0030163
13. React13: (nothing) => P2_prime
   modifier: P2 (raises the rate)
   rate = sP2_prime_P2 * P2
   GO:0006464
14. React14: (nothing) => P2_prime
   modifier: P1_prime (lowers the rate)
   rate = s2 / (1 + P1_prime^n)
15. React15: P2_prime => (nothing)
   rate = d_P2_prime * P2_prime
   GO:0030163
16. React16: (nothing) => P3_prime
   modifier: P2_prime (raises the rate)
   rate = sP3_prime_P2_prime * P2_prime^n / (1 + P2_prime^n)
17. React17: P3_prime => (nothing)
   rate = d_P3_prime * P3_prime
   GO:0030163
18. React18: (nothing) => P2_prime
   modifier: P4_prime
   rate = s3 / (1 + P4_prime^n)
19. React19: (nothing) => P4_prime
   modifier: P1_prime (raises the rate)
   rate = sP4_prime_P1_prime * P1_prime^n / (1 + P1_prime^n)
20. React20: P4_prime => (nothing)
   rate = d_P4_prime * P4_prime
   GO:0030163

Rules and equations
- i2 = {1 if time >= 175 and time <= 225; otherwise 0}
- i1 = {1 if time >= 50 and time <= 100; otherwise 0}

Parameters
d_R1 = 0.23521; sP1R1 = 0.47305; d_P1 = 0.22367; sP1_prime_P1 = 0.28687; s1 = 0.4; n = 9; s3 = 0.2; d_P1_prime = 0.37048; d_R2 = 0.23521; sP2R2 = 0.47305; d_P2 = 0.22367; sP2_prime_P2 = 0.28687
s2 = 0.3; d_P2_prime = 0.37048; sP3_prime_P2_prime = 0.5; d_P3_prime = 0.37048; d_P4_prime = 0.37048; sP4_prime_P1_prime = 0.5

This is Kim2007_CellularMemory_SymmetricModel (BioModels BIOMD0000000180).

Organism: cellular organisms
Publication: PMID 17892872
Annotated as: GO:0051270

This model is from the article:
Interlinked mutual inhibitory positive feedbacks induce robust cellular memory effects.
Kim TH, Jung SH, Cho KH FEBS Lett.2007 Oct; 581(25) 17892872,
Abstract:
Mutual inhibitory positive feedback (MIPF), or double-negative feedback, is a key regulatory motif of cellular memory with the capability of maintaining switched states for transient stimuli. Such MIPFs are found in various biological systems where they are interlinked in many cases despite a single MIPF can still realize such a memory effect. An intriguing question then arises about the advantage of interlinking MIPFs instead of exploiting an isolated single MIPF to realize the memory effect. We have investigated the advantages of interlinked MIPF systems through mathematical modeling and computer simulations. Our results revealed that interlinking MIPFs expands the parameter range of achieving the memory effect, or the memory region, thereby making the system more robust to parameter perturbations. Moreover, the minimal duration and amplitude of an external stimulus required for off-to-on state transition are increased and, as a result, external noises can more effectively be filtered out. Hence, interlinked MIPF systems can realize more robust cellular memories with respect to both parameter perturbations and external noises. Our study suggests that interlinked MIPF systems might be an evolutionary consequence acquired for a more reliable memory effect by enhancing robustness against noisy cellular environments.
Note: The model reproduces the simulation result for the symmetric model as depicted in Fig 3H of the paper. Model successfully tested on MathSBML